# Transferred to 4.1.2.61
EC 4.1.2.41
Class: Lyases > Carbon-carbon lyases > Aldehyde-lyases

Comment
  Transferred entry: vanillin synthase. Now included with EC 4.1.2.61, feruloyl-CoA hydratase/lyase

History
  EC 4.1.2.41 created 2000, deleted 2019
